MNXR133724: reaction in the MetaNetX namespace

Reaction: L-alanine + L-valine = L-alanyl-L-valine + H2O
Mass and charge balanced.
Compounds:
- L-alanine (MNXM1105732; chebi:57972), C3H7NO2, charge 0, SMILES C[C@H]([NH3+])C(=O)[O-]
- L-valine (MNXM199; chebi:57762), C5H11NO2, charge 0, SMILES CC(C)[C@H]([NH3+])C(=O)[O-]
- L-alanyl-L-valine (MNXM729886; chebi:192471), C8H16N2O3, charge 0, SMILES CC(C)[C@H](NC(=O)[C@H](C)[NH3+])C(=O)[O-]
- H2O (WATER; mnx:WATER), H2O, charge 0, SMILES [H]O[H]
EC numbers: 3.4.13

The same reaction in each source database:
- SABIO-RK 8149: H2O + L-Alanyl-L-valine = L-Alanine + L-Valine
